Organism: Homo sapiens
Source: UniProt keyword, keyword

Members (108):
1. AARS2, ABCC9, ACADVL, ACTC1, ACTN2, AGK, ALPK3, BAG3, BAG5, BRAF, CALR3, CAP2, CAV3, CDH2, CORIN, CRYAB, CSRP3, CTNNA3, DES, DMD, DNAJC19, DSC2, DSG2, DSP, DTNA, EMD, EYA4, FHOD3, FKRP, FKTN, FLII, FLNC, FNIP1, GATA4, GATAD1, GET3, GJA5, GRM7, GTPBP3, JPH2, JUP, KIF20A, KLHL24, KRAS, LAMA4, LDB3, LMNA, LMOD2, MAP2K1, MAP2K2
2. MIB1, MT-ATP6, MT-ATP8, MT-CYB, MTO1, MYBPC3, MYH6, MYH7, MYL2, MYL3, MYLK2, MYO6, MYOZ2, MYPN, MYZAP, NDUFB11, NEXN, NPPA, OPA1, PKP2, PLN, PPCS, PPP1R13L, PRDM16, PRKAG2, PSEN1, PSEN2, RAF1, RBM20, RNF220, RPL3L, RRAGC, RRAGD, RYR2, SCN5A, SCO2, SDHA, SGCD, SHMT2, SLC25A4, SLC6A6, TAFAZZIN, TBX20, TBX5, TCAP, TGFB3, TMEM43, TMPO, TNNC1, TNNI3
3. TNNI3K, TNNT2, TPM1, TSFM, TTN, VCL, VEZF1, ZFPM2

Category: Cardiomyopathy